Lipid IIA (cpd21124) in ModelSEED biochemistry

formula C73H137N3O26P2, charge -2, mass 1535.0; SMILES CCCCCCCCCCC[C@@H](O)CC(=O)N[C@H]1[C@H](OC[C@H]2O[C@H](OP(=O)([O-])[O-])[C@H](NC(=O)C[C@H](O)CCCCCCCCCCC)[C@@H](OC(=O)C[C@H](O)CCCCCCCCCCC)[C@@H]2O)O[C@H](CO)[C@@H](OP(=O)([O-])O[C@H]2OC[C@H]([NH3+])[C@H](O)[C@H]2O)[C@@H]1OC(=O)C[C@H](O)CCCCCCCCCCC; InChIKey PFCJLVPZSRTASP-ISFHUDAKSA-L

KEGG C19884; MetaCyc CPD-13350

Formed in:
- Lipid IV(A) + Undecaprenyl phosphate alpha-L-Ara4N <=> di-trans,poly-cis-Undecaprenyl phosphate + Lipid IIA (rxn16615, EC 2.4.2.43)
Consumed in:
- Lipid IIA + CPD-17523 <=> 2-Acylglycero-Phosphocholines + lipid IIB (rxn42289, EC 2.3.1.251)